Automatic matches of the figure's words to Homo sapiens gene names (unchecked): MTOR, ATG14, ATG12, ATG5, ATG10, ATG7, ATG3
Automatic matches of the figure's words to Mus musculus gene names (unchecked): Mtor, Atg14, Bc1, Atg12, Atg5, Atg10, Atg7, Atg3

Caption: Scheme of the autophagy pathway. The process of autophagy begins with the nucleation of an autophagic isolation membrane that eventually encloses the cytoplasmic and/or microbial cargo destined for lysosomal degradation. The mammalian target of rapamycin (mTOR) kinase plays a major role in suppressing autophagy induction by binding to ULK1-Atg13-FIP200 complexes and hyper-phosphorylating ULK1 and Atg13. Under autophagy promoting conditions such as starvation, mTOR does not associate with the ULK1-Atg13-FIP200 complex, leaving ULK1 and Atg13 hypo-phosphorylated, which allows the isolation membrane to expand. Vesicle nucleation is also promoted through the activation of the class III phosphatidylinositol 3-phosphate (PIP3) kinase Vps34 which contains the essential mammalian autophagy proteins Beclin 1 and Atg14. The Vps34-Beclin 1-Atg14 complex creates PIP3 residues on the isolation membrane that serve as docking sites for other autophagy-promoting proteins. Other proteins bind to this minimal class III PI3K complex to regulate autophagy and other membrane-trafficking processes, including Bcl-2 family members that function as important inhibitors of autophagy. The second major step of autophagy involves the elongation of the isolation membrane to form an autophagosome which has two phospholipid bilayer membranes with the selected cargo sequestered within the inner membrane. Two ubiquitin-like conjugation systems mediate this step by modifying two ubiquitin-like molecules, Atg5 and LC3, so that they can associate with the isolation membrane and promote its curvature and expansion. The last steps of autophagy involve the docking of completed autophagosomes with lysosomes and the lysosomal enzyme-mediated breakdown and degradation of the inner membrane of the autophagosome and its constituents. Autophagy is triggered and inhibited in cells in response to a diverse set of stimuli including nutrient availability, growth factor mediated-signaling and immune signals generated in response to microbes (green and red boxes)
Paper: Viruses and autophagy. Sagar B. Kudchodkar, et al. Rev Med Virol. ;19(6):359-378. PMC2852112, F1
Pathway figure: Scheme of the autophagy pathway
